A drug

[Properties]
- Formula: C22H27NO3
- Exact mass: 353.1991
- Mol weight: 353.45

[Efficacy]
- Analgesic (narcotic)

[Interactions]
- DDI search

[Class]
- Analgesic
- DG01984  Opioid analgesics

Name of this drug: Dioxaphetyl butyrate (INN)
KEGG drug D12699

[Classification]
- Drug groups > Analgesic > DG01984  Opioid analgesics
- Narcotics and psychotropics in Japan [br08308.html] > Narcotics by Control Act Article 2 Table 1 (76 substances)

[Cross-references]
- CAS: 467-86-7
- PubChem: 497621112
